conserved hypothetical protein (PA3455)

Organism: Pseudomonas aeruginosa PAO1
Location: Cytoplasmic
General function: polyphosphate metabolic process
Specific function: polyphosphate:AMP phosphotransferase activity